MNXR130844: glucokinase

Reaction: D-glucose + ATP = D-glucopyranose 1-phosphate + H(+) + ADP
Mass and charge balanced.
Compounds:
- D-glucose (MNXM1364061; chebi:4167), C6H12O6, charge 0, SMILES OC[C@H]1OC(O)[C@H](O)[C@@H](O)[C@@H]1O
- ATP (MNXM3; chebi:30616), C10H12N5O13P3, charge -4, SMILES NC1=NC=NC2=C1N=CN2[C@@H]1O[C@H](COP(=O)([O-])OP(=O)([O-])OP(=O)([O-])[O-])[C@@H](O)[C@H]1O
- D-glucopyranose 1-phosphate (MNXM1364212; chebi:57629), C6H11O9P, charge -2, SMILES O=P([O-])([O-])OC1O[C@H](CO)[C@@H](O)[C@H](O)[C@H]1O
- H(+) (MNXM1; mnx:PROTON), H, charge 1, SMILES [H+]
- ADP (MNXM40333; chebi:456216), C10H12N5O10P2, charge -3, SMILES NC1=NC=NC2=C1N=CN2[C@@H]1O[C@H](COP(=O)([O-])OP(=O)([O-])[O-])[C@@H](O)[C@H]1O
EC numbers: 2.7.1.2 (glucokinase); 2.7.1.6 (galactokinase)

The same reaction in each source database:
- SABIO-RK 11843: ATP + D-Glucose = ADP + D-Glucose 1-phosphate
